(Gal)2 (Xyl)1 (Ser)1
KEGG glycan G00156

Properties
  Mass: 456.4 (Ser)
  Composition: (Gal)2 (Xyl)1 (Ser)1

Pathways
  Glycosaminoglycan biosynthesis - chondroitin sulfate / dermatan sulfate (map00532)
  Glycosaminoglycan biosynthesis - heparan sulfate / heparin (map00534)
  Metabolic pathways (map01100)

Modules
  Glycosaminoglycan biosynthesis, linkage tetrasaccharide (M00057)

Comment
  Same as: C04825
